Relations of Homo sapiens PDE6C in Comparative Toxicogenomics Database, through Pathway Commons
Pathway Commons computed the links between genes from records about chemicals. Many just mean that two genes share a chemical or a treatment in the cited papers.

PDE6C is affected by 17beta-estradiol [PMID 31614463, 32145629]; Aflatoxin B2 alpha [PMID 30157460]; CGP 52608 [PMID 28238834]; aflatoxin B1 [PMID 21632981, 22100608, 30157460]; atrazine [PMID 22378314]; benzo[a]pyrene [PMID 21632981, 21871943, 22316170, 27901495]; cadmium atom [PMID 35301059]; formaldehyde [PMID 23649840]; graphene oxide [PMID 29348435]; malathion [PMID 37047231]; methyl methanesulfonate [PMID 23649840]; perfluorohexanesulfonic acid [PMID 25812627, 37995155]; perfluorooctanoic acid [PMID 25812627]; phenobarbital [PMID 19084549]; silicon dioxide [PMID 25895662].
PDE6C is in a complex with RORA.